Transport of Iron

Functional roles, each with the reactions it catalyses.

Ferrous iron transport protein B
  rxn05555: H2O [inside] + ATP [inside] + Fe+2 [outside] => ADP [inside] + Phosphate [inside] + H+ [inside] + Fe+2 [inside]

Class: Virulence > Iron Scavenging Mechanisms